MNXR167341: reaction in the MetaNetX namespace

Reaction: (9Z)-octadecenoyl-CoA + 1',3'-bis-[1-acyl-sn-glycero-3-phospho]-glycerol = 1'-[1-acyl-2-(9Z)-octadecenoyl-sn-glycero-3-phospho],3'-[1-acyl,2-hydroxy-sn-glycero-3-phospho]-glycerol + CoA
Mass and charge balanced.
Compounds:
- (9Z)-octadecenoyl-CoA (MNXM1364155; chebi:57387), C39H64N7O17P3S, charge -4, SMILES CCCCCCCC/C=C\CCCCCCCC(=O)SCCNC(=O)CCNC(=O)[C@H](O)C(C)(C)COP(=O)([O-])OP(=O)([O-])OC[C@H]1O[C@@H](N2C=NC3=C2N=CN=C3N)[C@H](O)[C@@H]1OP(=O)([O-])[O-]
- 1',3'-bis-[1-acyl-sn-glycero-3-phospho]-glycerol (MNXM1621; chebi:75137), C11H18O15P2*2, charge -2, SMILES [*]C(=O)OC[C@@H](O)COP(=O)([O-])OCC(O)COP(=O)([O-])OC[C@H](O)COC([*])=O
- 1'-[1-acyl-2-(9Z)-octadecenoyl-sn-glycero-3-phospho],3'-[1-acyl,2-hydroxy-sn-glycero-3-phospho]-glycerol (MNXM146732; chebi:75139), C29H50O16P2*2, charge -2, SMILES [*]C(=O)OC[C@@H](O)COP(=O)([O-])OCC(O)COP(=O)([O-])OC[C@@H](COC([*])=O)OC(=O)CCCCCCC/C=C\CCCCCCCC
- CoA (MNXM727276; chebi:57287), C21H32N7O16P3S, charge -4, SMILES CC(C)(COP(=O)([O-])OP(=O)([O-])OC[C@H]1O[C@@H](N2C=NC3=C2N=CN=C3N)[C@H](O)[C@@H]1OP(=O)([O-])[O-])[C@@H](O)C(=O)NCCC(=O)NCCS

The same reaction in each source database:
- Rhea 37615: 1',3'-bis-[1-acyl-sn-glycero-3-phospho]-glycerol + (9Z)-octadecenoyl-CoA = 1'-[1-acyl-2-(9Z)-octadecenoyl-sn-glycero-3-phospho],3'-[1-acyl,2-hydroxy-sn-glycero-3-phospho]-glycerol + CoA
